# formylmethionine deformylase
EC 3.5.1.31
Class: Hydrolases > Acting on carbon-nitrogen bonds, other than peptide bonds > In linear amides
Systematic name: N-formyl-L-methionine amidohydrolase

## Reaction
- N-formyl-L-methionine + H2O = formate + L-methionine

## Reactions in KEGG
- N-Formylmethionine + H2O <=> Formate + L-Methionine (R00653)

## Substrates
- N-formyl-L-methionine; H2O

## Products
- formate; L-methionine

## Pathways
- Cysteine and methionine metabolism (map00270)
- Glyoxylate and dicarboxylate metabolism (map00630)

## Orthologs
- formylmethionine deformylase (def, K01450)

## History
- EC 3.5.1.31 created 1972

## References
- Aronson JN and Lugay JC. N-Formylmethionine deformylase from Euglena gracilis. Biochem Biophys Res Commun 34:311-4 (1969) PMID:5767026
